TPP regulon
Azorhizobium caulinodans ORS 571, RegPrecise 3

Biological process: Thiamine biosynthesis
Effector: Thiamine pyrophosphate
Regulator family: RF00059
Regulog: TPP - Rhizobiales
Regulator type: RNA regulatory element
Size: 2 genes in 2 operons
Method: comparative genomics reconstruction; positions are relative to the first gene's start codon

Regulated operons:
- thiC. Element: CTTATTCCAAGGGGG... at -245 (score 63.9). Genes: thiC (AZC_2607): Thiamin biosynthesis protein ThiC.
- thiD. Element: CCATCTCGTCGGGGT... at -144 (score 46.8). Genes: thiD (AZC_1826): Phosphomethylpyrimidine kinase (EC 2.7.4.7).
